Organism: Homo sapiens
Source: CollecTRI
Content: signed transcription factor to target gene interactions collected from curated and text-mined resources

Activated targets (3):
- EGR1 (early growth response 1): ExTRI, NTNU curated; PMID 10194767, 14770179, 23063436
- FOS (Fos proto-oncogene, AP-1 transcription factor subunit): ExTRI, GEREDB, NTNU curated, TRRUST; PMID 11846562, 20637912, 23063436, 8764983, 8986626, 9111305, 9130707, 9734357
- INSIG2 (insulin induced gene 2): ExTRI, GOA, NTNU curated, SIGNOR; PMID 20145255

Targets with no sign in the literature, counted as activated by default (3):
- CCT8 (chaperonin containing TCP1 subunit 8): NTNU curated; PMID 12788937
- MCL1 (MCL1 apoptosis regulator, BCL2 family member): TRRUST; PMID 21846680
- NR2C2 (nuclear receptor subfamily 2 group C member 2): TRRUST; PMID 21126370

Transcription factor: ELK4 (ETS transcription factor ELK4)
